Suds3 (suppressor of defective silencing 3 homolog (S. cerevisiae))
Mus musculus, PhosphoSitePlus regulatory sites

Protein type: Helicase
UniProt: Q8BR65

Modified sites with a known effect (1):
- S228 phosphorylation: RTLNKLKsPKRPASP | domain Sds3 | function: activity, induced; acetylation | process: apoptosis, induced; transcription, altered; cell growth, altered | note: induce HDAC1 activity | PMID 15489224; 22398430
